stachyose degradation

Organism: Arabidopsis thaliana
Source: AraCyc PMN 17

Identifier: PWY-6527
Pathway class: Carbohydrate Degradation
References: PMID 12943544, 16829585, 16662141

Summary:
Supporting evidence for this pathway in Arabidopsis thaliana col: This pathway is on the list of Accept-If-Predicted Pathways (AIPP) generated for the COMET project, which includes pathways that are present widely throughout the plant kingdom. The AIPP list contains pathways that are automatically accepted if they are predicted for any plant species database. However, AIPP pathways are not automatically imported into databases if they are not predicted by the Pathologic program. Summary from MetaCyc: Translocation of raffinose and stachyose is pronounced in members of the Cucurbitaceae family. One of the photosynthetic products in Cucurbitaceae is translocated as raffinose and stachyose [PMID 12943544]. Galactose metabolism in fruits is poorly understood as compared to sucrose metabolism, Cucurbitaceae plants are excellent models to elucidate the various pathways of galactose metabolism, particularly those involved in fruit ripening [PMID 16829585]. This pathway describes the degradation of stachyose and raffinose and recruitment of α-D-galactopyranose into the fruit sink where a series of enzymes phosphorylate them. Free galactose is not present in the sink tissues. The raffinose and stachyose oligosaccharides are first subjected to α-galactosidase activity, which release free galactose into the sink tissue. The pathway begins by the hydrolytic removal of α-D-galactopyranose and is translocated into the fruit sink [PMID 16662141].

Steps:
1. stachyose + H2O => raffinose + α-D-galactopyranose (EC 3.2.1.22; RXN-11501)
   no enzyme is linked to this step in the database
2. raffinose + H2O => α-D-galactopyranose + sucrose (EC 3.2.1; RXN-11502)
   enzyme: raffinose α-galactosidase, encoded by SIP2 (AT3G57520); inhibited by α-D-galactopyranose; evidence: PMID 20739305, 18502973, 10923710. Note: SIP2 encodes a raffinose-specific alpha-galactosidase that catalyzes the breakdown of raffinose into α-D-galactose and sucrose [PMID 20739305]. It does not show any activity with stachyose, galactinol, melibiose, or verbascose [PMID 20739305]. Previous studies suggested that this enzyme would function as a raffinose synthase (see reaction [PMID 18502973], but this enzyme activity was not detected for recombinant SIP2 [PMID 20739305]. Although sucrose is the primary sugar compound transported to sink tissues in the phloem, there is evidence that some raffinose may also be transported in this manner [PMID 10923710]. Promoter-based expression assays indicate that SIP2 transcripts are present in sink tissues, such as the phloem in the root steele. In these locations, SIP2 may function to help unload raffinose from the phloem as part of sink metabolism [PMID 20739305].
3. α-D-galactopyranose + ATP <=> H+ + α-D-galactose 1-phosphate + ADP (EC 2.7.1.6; GALACTOKIN-RXN)
   enzyme: galactokinase, encoded by AGK1 (AT3G06580); evidence: PMID 9225860, 19509290. Note: Galactokinase is the first committed enzyme of the Leloir pathway of D-galactose metabolism (galactose degradation I (Leloir pathway)). It allows the conversion of galactose into galactose-1-phosphate. Galactose-1-phosphate is known to be interfere with the metabolism of D-hexoses and is a possible cause of galactose toxicity in plants; it has therefore been proposed that galactokinase plays an important role in the regulation of hexose metabolism. The Arabidopsis thaliana AGK1 gene was shown to complement a Saccharomyces cerevisiae Δgal1 galactokinase mutant [PMID 9225860] and its direct activit has been demonstrated in vitro [PMID 19509290].
   follows step 4
4. H+ + α-D-galactose 1-phosphate + UTP => UDP-α-D-galactose + pyrophosphate (EC 2.7.7.64, 2.7.7.10; UTPHEXPURIDYLYLTRANS-RXN)
   enzyme: UDP-D-galactose pyrophosphorylase, encoded by AT5G52560; evidence: PMID 16757173, 19509290. Note: USP is a UDP-sugar pyrophosphorylase with a broad substrate specificity [PMID 16757173, 17341835]. Therefore it is likely to participate in several related nucleotide sugar salvage pathways. It may also contribute to the de novo biosynthesis of UDP-GlcA via the UDP-α-D-glucuronate biosynthesis (from myo-inositol) pathway [PMID 16757173]. In one study, it was shown to have a preference for α-D-glucuronate 1-phosphate in the forward direction and UDP-α-D-glucuronate in the reverse direction in vitro. The enzyme also had a strict preference for UTP as a nucleotide donor and required Mn2+ or Mg2+ but did not function with Ca2+ [PMID 16757173]. There is some disagreement about whether the enzyme acts on β-L-arabinose 1-phosphate and α-D-xylose 1-phosphate at physiologically relevant levels [PMID 16757173, 17341835]. There was also no direct characterization of the ability of USP to act on α-D-galacturonate 1-phosphate (GalA-1-P), however, if purified recombinant USP is added to a reaction mixture containing the products of GalAK, including GalA-1-P, then UDP-α-D-galacturonate is formed [PMID 19509290]. Expression analysis indicates that USP transcripts are present in Arabidopsis seedlings, rosettes, and inflorescences and UDP-glucuronate pyrophosphorylase activity can also be detected in these organs and tissues although it cannot be conclusively attributed to USP [PMID 16757173].
   enzyme: UTP:galactose-1-phosphate uridylyltransferase, encoded by AT5G18200; evidence: PMID 16519510
   enzyme: UDP-N-acetylglucosamine diphosphorylase 2, encoded by AT2G35020; evidence: PMID 20557289. Note: UDP-N-acetylglucosamine (UDP-GlcNAc) is an essential precursor for glycoprotein and glycolipid biosynthesis in plants and it can also serve as a regulatory modification on signaling proteins. This enzyme, GlcNAc1pUT2, is capable of synthesizing UDP-N-acetyl-α-D-glucosamine (UDP-GlcNAc) from UTP and N-acetyl-α-D-glucosamine 1-phosphate in vitro [PMID 20557289]. It can also catalyze the reverse reaction using UDP-GlcNAc and the less common 4-epimer, UDP-N-acetyl-D-galactosamine (UDP-GalNAc) [PMID 20557289]. In addition, unlike the related protein GlcNAc1pUT1, this enzyme can also act on α-D-glucopyranose 1-phosphate.
   follows step 5
5. UDP-α-D-galactose <=> UDP-α-D-glucose (EC 5.1.3.2; UDPGLUCEPIM-RXN)
   enzyme: UDP-glucose 4-epimerase, encoded by UGE1 (AT1G12780.1); inhibited by NADH, UDP-α-D-glucuronate (competitive), UDP-L-arabinose (competitive), UDP (competitive), GTP
   enzyme: UDP-glucose 4-epimerase, encoded by UGE3 (AT1G63180.1), AT3G28530
   enzyme: galactokinase, encoded by AGK1 (AT3G06580); evidence: PMID 9225860, 19509290. Note: Galactokinase is the first committed enzyme of the Leloir pathway of D-galactose metabolism (galactose degradation I (Leloir pathway)). It allows the conversion of galactose into galactose-1-phosphate. Galactose-1-phosphate is known to be interfere with the metabolism of D-hexoses and is a possible cause of galactose toxicity in plants; it has therefore been proposed that galactokinase plays an important role in the regulation of hexose metabolism. The Arabidopsis thaliana AGK1 gene was shown to complement a Saccharomyces cerevisiae Δgal1 galactokinase mutant [PMID 9225860] and its direct activit has been demonstrated in vitro [PMID 19509290].
6. UDP-α-D-glucose + α-D-galactose 1-phosphate <=> UDP-α-D-galactose + α-D-glucopyranose 1-phosphate (EC 2.7.7.12; GALACTURIDYLYLTRANS-RXN)
   no enzyme is linked to this step in the database
   follows step 3
7. α-D-glucopyranose 1-phosphate + UTP + H+ <=> UDP-α-D-glucose + pyrophosphate (EC 2.7.7.64, 2.7.7.9; GLUC1PURIDYLTRANS-RXN)
   enzyme: UTP:glucose-1-phosphate uridylyltransferase, encoded by AT5G52560; evidence: PMID 16757173, 19509290. Note: USP is a UDP-sugar pyrophosphorylase with a broad substrate specificity [PMID 16757173, 17341835]. Therefore it is likely to participate in several related nucleotide sugar salvage pathways. It may also contribute to the de novo biosynthesis of UDP-GlcA via the UDP-α-D-glucuronate biosynthesis (from myo-inositol) pathway [PMID 16757173]. In one study, it was shown to have a preference for α-D-glucuronate 1-phosphate in the forward direction and UDP-α-D-glucuronate in the reverse direction in vitro. The enzyme also had a strict preference for UTP as a nucleotide donor and required Mn2+ or Mg2+ but did not function with Ca2+ [PMID 16757173]. There is some disagreement about whether the enzyme acts on β-L-arabinose 1-phosphate and α-D-xylose 1-phosphate at physiologically relevant levels [PMID 16757173, 17341835]. There was also no direct characterization of the ability of USP to act on α-D-galacturonate 1-phosphate (GalA-1-P), however, if purified recombinant USP is added to a reaction mixture containing the products of GalAK, including GalA-1-P, then UDP-α-D-galacturonate is formed [PMID 19509290]. Expression analysis indicates that USP transcripts are present in Arabidopsis seedlings, rosettes, and inflorescences and UDP-glucuronate pyrophosphorylase activity can also be detected in these organs and tissues although it cannot be conclusively attributed to USP [PMID 16757173].
   enzyme: ADP:glucose-1-phosphate adenylyltransferase, encoded by AT5G18200; evidence: PMID 16519510
   enzyme: glucose-1-phosphate uridylyltransferase, encoded by AT2G35020; evidence: PMID 20557289. Note: UDP-N-acetylglucosamine (UDP-GlcNAc) is an essential precursor for glycoprotein and glycolipid biosynthesis in plants and it can also serve as a regulatory modification on signaling proteins. This enzyme, GlcNAc1pUT2, is capable of synthesizing UDP-N-acetyl-α-D-glucosamine (UDP-GlcNAc) from UTP and N-acetyl-α-D-glucosamine 1-phosphate in vitro [PMID 20557289]. It can also catalyze the reverse reaction using UDP-GlcNAc and the less common 4-epimer, UDP-N-acetyl-D-galactosamine (UDP-GalNAc) [PMID 20557289]. In addition, unlike the related protein GlcNAc1pUT1, this enzyme can also act on α-D-glucopyranose 1-phosphate.
   enzyme: UTP-monosaccharide-1-phosphate uridylyltransferase, encoded by AT3G56040, AT5G17310
   follows step 5, 3

Genes (14): SIP2, GALK, USP, AT5G18200, GlcNAc1pUT2, UGE1, UGE3, AT3G28530, UGP3, UGP2, RHD1, UGE5, UGE2, UGP1
